Possible Homo sapiens genes, matched automatically to the figure's text: MIR1471, MMP7, ZEB2, PTCH1, GLI1, DANCR, CCAT2

Caption: . Scheme illustrating validated the metastasis of LncRNA mechanism diagram of EMT-related signaling pathway in TNBC.
Paper: The role of EMT-related lncRNA in the process of triple-negative breast cancer metastasis. Haomeng Zhang, et al. Biosci Rep. 2021 Feb 26;41(2):BSR20203121. PMC7859322, F2
Pathway figure: EMT-related lncRNA in the process of triple-negative breast cancer metastasis
